Tryptophan synthesis

Organism: Cryptosporidium parvum Iowa II
Source: Library of Apicomplexan Metabolic Pathways (LAMP)

Enzymes:
- Tryptophan synthase beta subunit; EC Number: 4.2.1.20; Gene id: cgd5_4560

Tryptophan is an essential amino acid need to be obtained from diet in humans. Tryptophan is an essential amino acid and salvaged from host in the apicomplexans. The Cryptosporidium species such as C. parvum and C. hominis have the ability to synthesise tryptophan from serine and indole [1]. The gene coding the ortholog of beta subunit of tryptophan synthase was identified in C. parvum and C. hominis genomes, but not in C. muris genome. This suggests that this capability is absent in C. muris. This difference is attributable to the differences in ecological niches of these organisms, epithelial cells of small intestine for C. parvum and C. hominis and gastric glands of stomach for C. muris. The substrates of this reaction, indole and serine are salvaged from host. The metabolism of tryptophan by intestinal bacteria provides indole for C. parvum and C. hominis. The lack of availability of indole for C. muris in stomach may have led to the absence of this capability.
